EC 2.4.1.224: glucuronosyl-N-acetylglucosaminyl-proteoglycan 4-alpha-N-acetylglucosaminyltransferase (BRENDA) (part 2 of 2)
Reaction: UDP-N-acetyl-D-glucosamine + beta-D-glucuronosyl-(1->4)-N-acetyl-alpha-D-glucosaminyl-proteoglycan = UDP + N-acetyl-alpha-D-glucosaminyl-(1->4)-beta-D-glucuronosyl-(1->4)-N-acetyl-alpha-D-glucosaminyl-proteoglycan

Source tissue:
- zebrafish ext2 gene is ubiquitously expressed during zebrafish development; Danio rerio [Fischer 2011]
- arteriole; Homo sapiens, Mus musculus [Mooij 2014]
- artery; Homo sapiens, Mus musculus [Mooij 2014]
- C3H10T1/2 cell; Mus musculus [Huegel 2013]
- chondrocyte (loss of one copy of either the EXT1 or EXT2 gene product compromises the perichondrial chondrocytes ability to differentiate normally and to survive in a differentiated state in vitro); Homo sapiens [Hecht 2005]
- embryo; Mus musculus [Zhang 2015]
- embryonic cell line; Mus musculus [Osterholm 2009]
- embryonic fibroblast; Mus musculus [Osterholm 2009]
- endothelium; Homo sapiens, Mus musculus [Mooij 2014]
- fibroblast; Mus musculus [Lind 1998, Lidholt 1992, Lidholt 1994, McCormic 1998]
- fibroblast (skin-derived); Homo sapiens [Farhan 2015]
- glioma cell; Homo sapiens [Ushakov 2017]
- HCC-38 cell; Homo sapiens [Sembajwe 2018]
- heart; Mus musculus [Zhang 2015]
- HeLa cell (enzyme EXT1); Homo sapiens [McCormick 2000]
- hypoglossal nerve (the mRNA expression of EXT2, one of the crucial enzymes for heparan sulfate-glycosaminoglycan synthesis, is markedly up-regulated in injured hypoglossal motor neurons after axotomy); Mus musculus [Murakami 2006]
- kidney (EXT1); Homo sapiens [Roberts 2008]
- mastocytoma cell; Mus musculus [Lidholt 1992, Lidholt 1994]
- MCF-10A cell; Homo sapiens [Sembajwe 2018]
- MDA-MB-231 cell; Homo sapiens [Sembajwe 2018]
- mesenchymal cell; Mus musculus [Huegel 2013]
- mesoderm; Mus musculus [Zhang 2015]
- neural crest cell; Mus musculus [Zhang 2015]
- osteosarcoma cell (FBJ, highly metastatic mouse osteosarcoma FBJ-LL cells and the poorly metastatic FBJ-S1 cells are produced from a FBJ virus-induced osteosarcoma); Mus musculus [Wang 2013]
- pharynx; Mus musculus [Zhang 2015]
- serum; Bos taurus [Lind 1998, Lidholt 1992]
- tooth germ EXT1, NDST1, and NDST2 differentially regulate heparan sulfate biosynthesis in human tooth germ; Homo sapiens [Kero 2018]

Post-translational modification:
- glycoprotein; Mus musculus, Homo sapiens, Bos taurus [McCormic 1998, McCormick 2000]
- glycoprotein (Ext1 and Ext2 are type II transmembrane glycoproteins); Mus musculus [Wang 2013]
- glycoprotein (N-linked glycosylation, Endo H treatment does not effect 80000 Da species but reduces size of 90000 Da species that is found mainly when both proteins are coexpressed); Mus musculus, Bos taurus [Senay 2000]
- glycoprotein (N-linked glycosylation, molecular weight of expressed fusion protein is reduced from 1300000 to 110000 by N-glycosidase treatment); Caenorhabditis elegans [Kitagawa 2001]

Variants:
- d620EXT1myc deletion mutant without 620 C-terminal amino acids, no enzymatic activity, ER localization; Mus musculus, Cricetinae [McCormic 1998]
- enzyme null mutant, dramatically reduced levels of heparan sulfate, impaired Hedgehog, Wingless and Decapentaplegic signalling, alterations in chondroitin sulfate composition and levels; Drosophila melanogaster [Bornemann 2004]
- enzyme null mutants, defects in Hedgehog and Decapentaplegic signalling, abnormal distribution of Wingless morphogen; Drosophila melanogaster [Han 2005]
- generation of Ext1+/- mice, endothelial glycocalyx and maximal arteriolar dilatation are significantly altered in Ext1+/- mice compared to wild-type littermates; Mus musculus [Mooij 2014]
- generation of Ext2+/- mice, endothelial glycocalyx and maximal arteriolar dilatation are significantly altered in Ext2+/- mice compared to wild-type littermates; Mus musculus [Mooij 2014]
- generation of conditional Ext1 mutant mice by crossing the Ext1flox allele and the Prx1-Cre transgene; Mus musculus [Matsumoto 2010]
- in vitro EXT1 silencing, suppressed with siRNA, in microvascular endothelial cells under laminar flow; Homo sapiens [Mooij 2014]
- in vitro EXT2 silencing, suppressed with siRNA, in microvascular endothelial cells under laminar flow; Homo sapiens [Mooij 2014]
- C333R (naturally occuring mutation in hereditary multiple exostoses syndrome); Homo sapiens [Mooij 2014]
- C339D (resistant in HSV-1 infection assay); Cricetinae [McCormic 1998]
- L462W (naturally occuring mutation in hereditary multiple exostoses syndrome); Homo sapiens [Mooij 2014]
- L46F (naturally occuring mutation in hereditary multiple exostoses syndrome); Homo sapiens [Mooij 2014]
- M87R (naturally occuring mutation from a patient with clinical seizures-scoliosis-macrocephaly syndrome); Homo sapiens [Farhan 2015]
- N288K (naturally occuring mutation in hereditary multiple exostoses syndrome); Homo sapiens [Mooij 2014]
- R227D (naturally occuring mutation in hereditary multiple exostoses syndrome); Homo sapiens [Mooij 2014]
- R340C (resistant in HSV-1 infection assay); Cricetinae [McCormic 1998]
- R340H (naturally occuring mutation in hereditary multiple exostoses syndrome); Homo sapiens [Mooij 2014]
- R95C (naturally occuring mutation from a patient with clinical seizures-scoliosis-macrocephaly syndrome); Homo sapiens [Farhan 2015]
- S344F (naturally occuring mutation in hereditary multiple exostoses syndrome); Homo sapiens [Mooij 2014]
- S478L (naturally occuring mutation in hereditary multiple exostoses syndrome); Homo sapiens [Mooij 2014]
- V68G (naturally occuring mutation in hereditary multiple exostoses syndrome); Homo sapiens [Mooij 2014]

Subunits:
- formation of heterooligomers of ttv and sotv, co-immunoprecipitation experiments; Drosophila melanogaster [Han 2005]
- formation of homo- and heterooligomeric complex of EXT1 and EXT2, heterooligomeric complexes have substantially higher glycosyltransferase activity than EXT1 or EXT2 has alone; Homo sapiens [McCormick 2000]
- formation of homo- and heterooligomeric complexes of EXT1 and EXT2, heterooligomeric complexes have substantially higher glycosyltransferase activity than EXT1 or EXT2 has alone; Bos taurus [McCormick 2000]
- x * 27000, SDS-PAGE; Escherichia coli [Chen 2006]
- dimer (2 * 80000, EXT1, calculated, 1 * 80000 + 1 * 80000, EXT1/EXT2 heterodimer, calculated); Homo sapiens [Busse 2003]
- monomer (80000, EXT2, calculated); Homo sapiens [Busse 2003]

Molecular weight:
- 110000 Da (expressed fusion protein from COS-1after N-glycosidase treatment, SDS-PAGE); Caenorhabditis elegans [Kitagawa 2001]
- 130000 Da (expressed fusion protein from COS-1, SDS-PAGE); Caenorhabditis elegans [Kitagawa 2001]
- 160000 Da (EXT1, and coexpressed EXT1/EXT2, gel filtration); Homo sapiens [Busse 2003]
- 27000 Da (x * 27000, SDS-PAGE); Escherichia coli [Chen 2006]
- 69000-71000 Da (SDS-PAGE); Bos taurus [Lind 1999]
- 70000 Da (SDS-PAGE, purified enzyme); Bos taurus [Lind 1998]
- 70000 Da (SDS-PAGE, soluble form); Bos taurus [Lind 1998]
- 80000 Da (EXT2, gel filtration); Homo sapiens [Busse 2003]
- 80000 Da (SDS-PAGE of expressed EXT1 and EXT2 proteins, weak band at 90000 D); Mus musculus, Bos taurus [Senay 2000]
- 86300 Da (EXT1); Homo sapiens [Roberts 2008]
- 88000 Da (SDS-PAGE, species two with second species with MW 91000); Cricetinae [McCormic 1998]
- 90000 Da (SDS-PAGE of coexpressed EXT1 and EXT2, no second band detected); Mus musculus, Bos taurus [Senay 2000]
- 91000 Da (SDS-PAGE, species one with second species with MW 88000); Cricetinae [McCormic 1998]

pH optimum:
- 6-7.2 (broad optimum); Mus musculus [Lidholt 1992]

pH range:
- 5-8; Mus musculus [Wei 2000]
- 5.2-8.4; Mus musculus [Lidholt 1992]

pI:
- 6 (EXT2, calculated); Homo sapiens [Busse 2003]
- 7.5 (heterodimer EXT1/EXT2, calculated); Homo sapiens [Busse 2003]
- 9 (EXT1, calculated); Homo sapiens [Busse 2003]

Stability:
- Rti regulates the stability of EXT isozymes; Drosophila melanogaster [Chang 2013]

Cloning:
- completion of mutant sog9 with HeLa cDNA, restores susceptibility to HSV-1 infection; Mus musculus [McCormic 1998]
- DV1, expression of soluble form of rib-2 protein in COS-1 cells; Caenorhabditis elegans [Kitagawa 2001]
- expressed in a C-terminal six-His fusion protein in BL21 star cells coexpressing chaperone proteins GroEL and GroES; Escherichia coli [Chen 2006]
- expression of EXTL1, EXTL2 and EXTL3 in COS-1 cells, EXTL2 was found to show only N-acetyl-D-glucose transferase I activity, EXTL1 shows transferase II activity, EXTL3 shows transferase I and II activities; Homo sapiens [Kim 2001]
- expression of full length and truncated form in Pichia pastoris and COS-1 cells, dramatic increase of activity when full length EXT1 and EXT2 are coexpressed, no increase of activity when mixing extract containing EXT1 and EXT2 protein; Mus musculus, Bos taurus [Senay 2000]
- expression of soluble form in COS-1 cells; Drosophila melanogaster [Kim 2002]
- expression of soluble form of EXT1 and EXT2 proteins in COS-1 cells; Homo sapiens [Kitagawa 2001]
- EXT1 and EXT2 from wild type CHO used to complement deficiency mutant CHO-K1, EXT2 failed to complement functional deficiency while it was fully corrected by EXT1; Mus musculus [Wei 2000]
- EXT1 used to complement deficiency mutant gro2C; Mus musculus [Lind 1998]
- full-length Ext1 cDNA cloned into the pBudCE4.1 vector and transfected into Ext1Gt/Gt fibroblasts; Mus musculus [Osterholm 2009]
- gene EXT1, creation of loxP-modified Ext1 allele and establishment of the Ext1 floxed mouse line (Ext1flox/flox), expression of the enzyme in Gdf-5-Cre transgenic mice, semiquantitative real-time PCR enzyme expression analysis; Mus musculus [Huegel 2013]
- gene EXT1, recombinant expression of Myc-DKK-tagged enzyme in S2 cells, interaction analysis with GOLPH3 via yeast two-hybrid assay; Drosophila melanogaster [Chang 2013]
- gene EXT2, genotyping, autozygosity mapping; Homo sapiens [Farhan 2015]
- gene EXT2, recombinant expression of Myc-DKK-tagged enzyme in S2 cells, interaction analysis with GOLPH3 via yeast two-hybrid assay; Drosophila melanogaster [Chang 2013]
- soluble form expressed in COS-7 cells; Bos taurus [Lind 1998]

Purification:
- EXTL1 and EXTL3 proteins from COS-1 cells; Homo sapiens [Kim 2001]
- recombinant; Escherichia coli [Chen 2006]

Application:
- medicine analysis of enzyme mutations in patients with hereditary multiple exostoses, mutation spectrum; Homo sapiens [Wuyts 2000]

Names used:
- exostosin-1; Homo sapiens, Mus musculus [Roberts 2008, Huegel 2013, Mooij 2014, Zhang 2015, Okolicsanyi 2020]
- exostosin-2; Homo sapiens, Mus musculus [Mooij 2014]
- Exostosin1; Mus musculus [Wang 2013]
- Exostosin2; Mus musculus [Wang 2013]
- EXT1; Homo sapiens, Mus musculus [Hecht 2005, Roberts 2008, Osterholm 2009, Matsumoto 2010, Wang 2013, Huegel 2013, Zhang 2015, Wu 2018, Sembajwe 2018, Kero 2018, Okolicsanyi 2020, Ushakov 2017]
- EXT2; Homo sapiens, Mus musculus, Danio rerio [Hecht 2005, Murakami 2006, Roberts 2008, Fischer 2011, Wang 2013, Farhan 2015, Sembajwe 2018, Ushakov 2017]
- extosin; Drosophila melanogaster [Chang 2013]
- heparan sulfate synthesis enzyme; Homo sapiens [Farhan 2015]
- KfiA; Escherichia coli [Chen 2006]
- sister of tout velu; Drosophila melanogaster [Bornemann 2004]
- sister of tout-velu (c.f. EC 2.4.1.225); Drosophila melanogaster [Han 2005]
- sotv; Drosophila melanogaster [Bornemann 2004]
- sotv (c.f. EC 2.4.1.225); Drosophila melanogaster [Han 2005]
- tout-velu (c.f. EC 2.4.1.225); Drosophila melanogaster [Han 2005]
- ttv (c.f. EC 2.4.1.225); Drosophila melanogaster [Han 2005]

Organism:
- enzymes EXT1 and EXT2; Homo sapiens [Wuyts 2000]

References:
[Kitagawa 2001] Kitagawa, H.; Egusa, N.; Tamura, J.I.; Kusche-Gullberg, M.; Lindahl, U.; Sugahara, K. rib-2, a Caenorhabditis elegans homolog of the human tumor suppressor EXT genes encodes a novel alpha-1,4-N-acetylglucosaminyltransferase involved in the biosynthetic initiation and elongation of heparan sulfate (2001), J. Biol. Chem., 276, 4834-4838.
[Senay 2000] Senay, C.; Lind, T.; Muguruma, K.; Tone, Y.; Kitagawa, H.; Sugahara, K.; Lidholt, K.; Lindahl, U.; Kusche-Gullberg, M. The EXT1/EXT2 tumor suppressors: catalytic activities and role in heparan sulfate biosynthesis (2000), EMBO Rep., 1, 282-286.
[Lind 1998] Lind, T.; Tufaro, F.; McCormick, C.; Lindahl, U.; Lidholt, K. The putative tumor suppressors EXT1 and EXT2 are glycosyltransferases required for the biosynthesis of heparan sulfate (1998), J. Biol. Chem., 273, 26265-26268.
[Lidholt 1992] Lidholt, K.; Lindahl, U. Biosynthesis of heparin. The D-glucuronosyl- and N-acetyl-D-glucosaminyltransferase reactions and their relation to polymer modification (1992), Biochem. J., 287, 21-29.
[Lidholt 1994] Lidholt, K.; Fjelstad, M.; Jann, K.; Lindahl, U. Biosynthesis of heparin. XXV. Substrate specificities of glucosyltransferases involved in formation of heparin precursor and E. coli K5 capsular polysaccharides (1994), Carbohydr. Res., 255, 87-101.
[Lind 1999] Lind, T. Enzymes involved in heparan sulfate chain elongation (1999), Trends Glycosci. Glycotechnol., 11, 221-225.
[Wei 2000] Wei, G.; Bai, X.; Gabb, M.M.G.; Bame, K.J.; Koshy, T.I.; Spear, P.G.; Esko, J.D. Location of the glucuronosyltransferase domain in the heparan sulfate copolymerase EXT1 by analysis of Chinese hamster ovary cell mutants (2000), J. Biol. Chem., 275, 27733-27740.
[Kim 2001] Kim, B.T.; Kitagawa, H.; Tamura, J.I.; Saito, T.; Kusche-Gullberg, M.; Lindahl, U.; Sugahara, K. Human tumor suppressor EXT gene family members EXTL1 and EXTL3 encode alpha-1,4-N-acetylglucosaminyltransferases that likely are involved in heparan sulfate/heparin biosynthesis (2001), Proc. Natl. Acad. Sci. USA, 98, 7176-7181.
[Kim 2002] Kim, B.T.; Kitagawa, H.; Tamura, J.I.; Kusche-Gullberg, M.; Lindahl, U.; Sugahara, K. Demonstration of a novel gene DEXT3 of Drosophila melanogaster as the essential N-acetylglucosamine transferase in the heparan sulfate biosynthesis: Chain initiation and elongation (2002), J. Biol. Chem., 277, 13659-13665.
[McCormic 1998] McCormic, C.; Leduc, Y.; Martindale, D.; Mattison, K.; Esford, L.E.; Dyer, A.P.; Tufaro, F. The putative tumor suppressor EXT 1 alters the expression of cell surface heparan sulfate (1998), Nat. Genet., 19, 158-161.
[Han 2005] Han, C.; Belenkaya, T.Y.; Khodoun, M.; Tauchi, M.; Lin, X.; Lin, X. Distinct and collaborative roles of Drosophila EXT family proteins in morphopgen signalling and gradient formation (2005), Development, 131, 1563-1575.
[Bornemann 2004] Bornemann, D.J.; Duncan, J.E.; Staatz, W.; Selleck, S.; Warrior, R. Abrogation of heparan sulfate synthesis in Drosophila disrupts the Wingless, Hedgehog and Decapentaplegic signaling pathways (2004), Development, 131, 1927-198.
[Wuyts 2000] Wuyts, W.; van Hul, W. Molecular basis of multiple exostoses: mutations in the EXT1 and EXT2 genes (2000), Hum. Mutat., 15, 220-227.
[Busse 2003] Busse, M.; Kusche-Gullberg, M. In vitro polymerization of heparan sulfate backbone by the EXT proteins (2003), J. Biol. Chem., 278, 41333-41337.
[McCormick 2000] McCormick, C.; Duncan, G.; Goutsos, K.T.; Tufaro, F. The putative tumor suppressors EXT1 and EXT2 form a stable complex that accumulates in the Golgi apparatus and catalyzes the synthesis of heapran sulfate (2000), Proc. Natl. Acad. Sci. USA, 97, 668-673.
[Chen 2006] Chen, M.; Bridges, A.; Liu, J. Determination of the substrate specificities of N-acetyl-D-glucosaminyltransferase (2006), Biochemistry, 45, 12358-12365.
[Hecht 2005] Hecht, J.T.; Hayes, E.; Haynes, R.; Cole, W.G.; Long, R.J.; Farach-Carson, M.C.; Carson, D.D. Differentiation-induced loss of heparan sulfate in human exostosis derived chondrocytes (2005), Differentiation, 73, 212-221.
[Murakami 2006] Murakami, K.; Namikawa, K.; Shimizu, T.; Shirasawa, T.; Yoshida, S.; Kiyama, H. Nerve injury induces the expression of EXT2, a glycosyltransferase required for heparan sulfate synthesis (2006), Neuroscience, 141, 1961-1969.
[Roberts 2008] Roberts, I.S.; Gleadle, J.M. Familial nephropathy and multiple exostoses with exostosin-1 (EXT1) gene mutation (2008), J. Am. Soc. Nephrol., 19, 450-453.
[Osterholm 2009] Osterholm, C.; Barczyk, M.M.; Busse, M.; Gronning, M.; Reed, R.K.; Kusche-Gullberg, M. Mutation in the heparan sulfate biosynthesis enzyme EXT1 influences growth factor signaling and fibroblast interactions with the extracellular matrix (2009), J. Biol. Chem., 284, 34935-34943.
[Fischer 2011] Fischer, S.; Filipek-Gorniok, B.; Ledin, J. Zebrafish Ext2 is necessary for Fgf and Wnt signaling, but not for Hh signaling (2011), BMC Dev. Biol., 11, 53.
[Matsumoto 2010] Matsumoto, Y.; Matsumoto, K.; Irie, F.; Fukushi, J.; Stallcup, W.B.; Yamaguchi, Y. Conditional ablation of the heparan sulfate-synthesizing enzyme Ext1 leads to dysregulation of bone morphogenic protein signaling and severe skeletal defects (2010), J. Biol. Chem., 285, 19227-19234.
[Wang 2013] Wang, Y.; Yang, X.; Yamagata, S.; Yamagata, T.; Sato, T. Involvement of Ext1 and heparanase in migration of mouse FBJ osteosarcoma cells (2013), Mol. Cell. Biochem., 373, 63-72.
[Huegel 2013] Huegel, J.; Mundy, C.; Sgariglia, F.; Nygren, P.; Billings, P.C.; Yamaguchi, Y.; Koyama, E.; Pacifici, M. Perichondrium phenotype and border function are regulated by Ext1 and heparan sulfate in developing long bones: a mechanism likely deranged in hereditary multiple exostoses (2013), Dev. Biol., 377, 100-112.
[Chang 2013] Chang, W.L.; Chang, C.W.; Chang, Y.Y.; Sung, H.H.; Lin, M.D.; Chang, S.C.; Chen, C.H.; Huang, C.W.; Tung, K.S.; Chou, T.B. The Drosophila GOLPH3 homolog regulates the biosynthesis of heparan sulfate proteoglycans by modulating the retrograde trafficking of exostosins (2013), Development, 140, 2798-2807.
[Mooij 2014] Mooij, H.L.; Cabrales, P.; Bernelot Moens, S.J.; Xu, D.; Udayappan, S.D.; Tsai, A.G.; van der Sande, M.A.; de Groot, E.; Intaglietta, M.; Kastelein, J.J.; Dallinga-Thie, G.M.; Esko, J.D.; Stroes, E.S.; Nieuwdorp, M. Loss of function in heparan sulfate elongation genes EXT1 and EXT 2 results in improved nitric oxide bioavailability and endothelial function (2014), J. Am. Heart Assoc., 3, e001274.
[Farhan 2015] Farhan, S.M.; Wang, J.; Robinson, J.F.; Prasad, A.N.; Rupar, C.A.; Siu, V.M.; Siu, V.M.; Hegele, R.A. Old gene, new phenotype: mutations in heparan sulfate synthesis enzyme, EXT2 leads to seizure and developmental disorder, no exostoses (2015), J. Med. Genet., 52, 666-675.
[Zhang 2015] Zhang, R.; Cao, P.; Yang, Z.; Wang, Z.; Wu, J.L.; Chen, Y.; Pan, Y. Heparan sulfate biosynthesis enzyme, Ext1, contributes to outflow tract development of mouse heart via modulation of FGF signaling (2015), PLoS ONE, 10, e0136518.
[Wu 2018] Wu, Z.; Wang, Y.; Wang, J.; Chen, Y.; Guo, Y. The role of EXT1 gene mutation and its high expression of calcitonin gene-related peptide in the development of multiple exostosis (2018), Biochem. Biophys. Res. Commun., 505, 959-965 .
[Sembajwe 2018] Sembajwe, L.; Katta, K.; Gronning, M.; Kusche-Gullberg, M. The exostosin family of glycosyltransferases MRNA expression profiles and heparan sulphate structure in human breast carcinoma cell lines (2018), Biosci. Rep., 38, 1-12 .
[Kero 2018] Kero, D.; Bilandzija, T.; Arapovic, L.; Vukojevic, K.; Saraga-Babic, M. Syndecans and enzymes involved in heparan sulfate biosynthesis and degradation are differentially expressed during human dontogenesis (2018), Front. Physiol., 9, 732 .
[Okolicsanyi 2020] Okolicsanyi, R.K.; Bluhm, J.; Miller, C.; Griffiths, L.R.; Haupt, L.M. An investigation of genetic polymorphisms in heparan sulfate proteoglycan core proteins and key modification enzymes in an Australian Caucasian multiple sclerosis population (2020), Hum. Genomics, 14, 18 .
[Ushakov 2017] Ushakov, V.; Tsidulko, A.; De La Bourdonnaye, G.; Kazanskaya, G.; Volkov, A.; Kiselev, R.; Kobozev, V.; Kostromskaya, D.; Gaytan, A.; Krivoshapkin, A.; Aidagulova, S.; Grigorieva, E. Heparan sulfate biosynthetic system is inhibited in human glioma due to EXT1/2 and HS6ST1/2 down-regulation (2017), Int. J. Mol. Sci., 18, 2301 .